A drug

Properties:
  Source: Allium sativum
  Component: Alliin, Essential oil, L-Arginine, B vitamins, Ascorbate, alpha-Tocopherol, Selenium

Efficacy:
  Analeptic, Blood circulation promotor

The drug described above: Garlic
KEGG drug D12020

Classification:
  Risk category of Japanese OTC drugs > Third-class OTC drugs > Crude drugs > Processed garlic
  Risk category of Japanese OTC drugs > Third-class OTC drugs > Crude drugs > Garlic
  Crude drugs > Monocot plants > Liliaceae (lily family)

Comment:
  Liliaceae Garlic bulb
  Major component: Alliin

Cross-references:
  PubChem: 497620433
